Pathway figure: Nephronophthisis: Disease Mechanisms of a Ciliopathy
Paper: Nephronophthisis: Disease Mechanisms of a Ciliopathy. Friedhelm Hildebrandt, et al. J Am Soc Nephrol. ;20(1):23-35. PMC2807379, F8
Text mining of the figure suggests these Homo sapiens genes: SMO, GLI3, PTCH1, GLI1, GLI2, SUFU

Caption: In the hedgehog pathway of vertebrates, upon binding of the Shh ligand to the patched (Ptch1) receptor, repression of the smoothened (Smo) receptor to be inserted into the cilium membrane is relieved, and posttranslational modification of the Gli transcription factors within the cilium induces both their activator (GliAct) and repressor (GliR) functions. Several studies in mice have demonstrated that ciliary proteins are needed for hedgehog signaling. Recently, the related transcription factor Gli-similar 2 (GLIS2) was found to be mutated in NPHP type 7 (from: Huangfu & Anderson Development, 2005).
